chrodrimanin T + NADPH + O2 + H(+) = chrodrimanin A + NADP(+) + H2O
Rhea reaction RHEA:65336

Left side:
- chrodrimanin T: CHEBI:156414; formula C25H30O6, charge 0; SMILES C[C@H]1OC(=O)c2c(O)cc3c(c2[C@H]1O)C[C@H]1[C@@]2(C)C=CC(=O)C(C)(C)[C@@H]2CC[C@]1(C)O3
- NADPH [NADPH(4−)]: CHEBI:57783; formula C21H26N7O17P3, charge -4; SMILES NC(=O)C1=CN([C@@H]2O[C@H](COP(=O)([O-])OP(=O)([O-])OC[C@H]3O[C@@H](n4cnc5c(N)ncnc54)[C@H](OP(=O)([O-])[O-])[C@@H]3O)[C@@H](O)[C@H]2O)C=CC1
- O2 [dioxygen]: CHEBI:15379; formula O2, charge 0; SMILES O=O
- H(+) [hydron]: CHEBI:15378; formula H, charge 1; SMILES [H+]
Right side:
- chrodrimanin A: CHEBI:156418; formula C25H30O7, charge 0; SMILES C[C@H]1OC(=O)c2c(O)cc3c(c2[C@H]1O)C[C@H]1[C@@]2(C)C=CC(=O)C(C)(C)[C@@H]2C[C@H](O)[C@]1(C)O3
- NADP(+) [NADP(3−)]: CHEBI:58349; formula C21H25N7O17P3, charge -3; SMILES NC(=O)c1ccc[n+]([C@@H]2O[C@H](COP(=O)([O-])OP(=O)([O-])OC[C@H]3O[C@@H](n4cnc5c(N)ncnc54)[C@H](OP(=O)([O-])[O-])[C@@H]3O)[C@@H](O)[C@H]2O)c1
- H2O [water]: CHEBI:15377; formula H2O, charge 0; SMILES O
Reaction SMILES (left to right): [H][C@@]12CC3=C4C(=C(O)C=C3O[C@@]1(C)CC[C@@]1([H])C(C)(C)C(=O)C=C[C@]21C)C(=O)O[C@H](C)[C@@H]4O.NC(=O)C1=CN([C@@H]2O[C@H](COP(=O)([O-])OP(=O)([O-])OC[C@H]3O[C@@H](N4C=NC5=C4N=CN=C5N)[C@H](OP(=O)([O-])[O-])[C@@H]3O)[C@@H](O)[C@H]2O)C=CC1.O=O.[H+]>>[H][C@@]12CC3=C4C(=C(O)C=C3O[C@@]1(C)[C@@H](O)C[C@@]1([H])C(C)(C)C(=O)C=C[C@]21C)C(=O)O[C@H](C)[C@@H]4O.NC(=O)C1=CC=C[N+]([C@@H]2O[C@H](COP(=O)([O-])OP(=O)([O-])OC[C@H]3O[C@@H](N4C=NC5=C4N=CN=C5N)[C@H](OP(=O)([O-])[O-])[C@@H]3O)[C@@H](O)[C@H]2O)=C1.[H]O[H]
Status: approved, chemically balanced.

Enzymes curated in Swiss-Prot (1 proteins, 1 organisms):
- Talaromyces verruculosus (Penicillium verruculosum): cdmJ, Cytochrome P450 monooxygenase cdmJ (A0A3G9GNK2; physiological direction left-to-right; experimental; PMID:30417647)

Literature: PMID:30417647
